Reaction: octanoyl-[acp]:sulfur sulfurtransferase
KEGG reaction R07768

[Equation]
Octanoyl-[acp] + 2 Sulfur donor + 2 S-Adenosyl-L-methionine <=> Lipoyl-[acp] + 2 L-Methionine + 2 5'-Deoxyadenosine

[Pathways]
* Lipoic acid metabolism
* Metabolic pathways

[Orthologs]
* lipoyl synthase (lipA, LIAS, K03644): human LIAS; budding yeast LIP5; Arabidopsis LIP1, AT5G08415; E. coli lipA

[Comment]
* the reactant sulfur is not elemental sulfur, but it may be from the enzyme itself
